L-lysine biosynthesis via DAP pathway in Aliivibrio fischeri (strain ATCC 700601 / ES114) (Vibrio fischeri)

Class: Amino-acid biosynthesis

Sub-pathway: (S)-tetrahydrodipicolinate from L-aspartate
Step 3 of 4: 4-hydroxy-tetrahydrodipicolinate synthase, gene dapA (VF_1918), UniProt Q5E3I3, EC 4.3.3.7
  L-aspartate 4-semialdehyde + pyruvate = (2S,4S)-4-hydroxy-2,3,4,5-tetrahydrodipicolinate + H2O + H(+) [RHEA:34171]
  Location: Cytoplasm
  Function: Catalyzes the condensation of (S)-aspartate-beta-semialdehyde [(S)-ASA] and pyruvate to 4-hydroxy-tetrahydrodipicolinate (HTPA).
  Evidence for the pathway: by sequence model
Step 4 of 4: 4-hydroxy-tetrahydrodipicolinate reductase, gene dapB (VF_0471), UniProt Q5E7N0, EC 1.17.1.8
  (S)-2,3,4,5-tetrahydrodipicolinate + NAD(+) + H2O = (2S,4S)-4-hydroxy-2,3,4,5-tetrahydrodipicolinate + NADH + H(+) [RHEA:35323]
  (S)-2,3,4,5-tetrahydrodipicolinate + NADP(+) + H2O = (2S,4S)-4-hydroxy-2,3,4,5-tetrahydrodipicolinate + NADPH + H(+) [RHEA:35331]
  Location: Cytoplasm
  Evidence for the pathway: by sequence model

Sub-pathway: LL-2,6-diaminopimelate from (S)-tetrahydrodipicolinate (succinylase route)
Step 3 of 3: Succinyl-diaminopimelate desuccinylase, gene dapE (VF_1914), UniProt Q5E3I7, EC 3.5.1.18
  N-succinyl-(2S,6S)-2,6-diaminopimelate + H2O = (2S,6S)-2,6-diaminopimelate + succinate [RHEA:22608]
  Cofactors: Zn(2+), Co(2+)
  Function: Catalyzes the hydrolysis of N-succinyl-L,L-diaminopimelic acid (SDAP), forming succinate and LL-2,6-diaminopimelate (DAP), an intermediate involved in the bacterial biosynthesis of lysine and meso-diaminopimelic acid, an essential component of bacterial cell walls.
  Evidence for the pathway: by sequence model

Sub-pathway: DL-2,6-diaminopimelate from LL-2,6-diaminopimelate
Step 1 of 1: Diaminopimelate epimerase, gene dapF (VF_2484), UniProt Q5E1W7, EC 5.1.1.7
  (2S,6S)-2,6-diaminopimelate = meso-2,6-diaminopimelate [RHEA:15393]
  Location: Cytoplasm
  Evidence for the pathway: by sequence model
